Organism: Prochlorococcus marinus (strain MIT 9515)

Sub-pathway: biotin from 7,8-diaminononanoate
Step 2 of 2: Biotin synthase, gene bioB (P9515_11841), UniProt A2BX80, EC 2.8.1.6
  (4R,5S)-dethiobiotin + (sulfur carrier)-SH + 2 reduced [2Fe-2S]-[ferredoxin] + 2 S-adenosyl-L-methionine = (sulfur carrier)-H + biotin + 2 5'-deoxyadenosine + 2 L-methionine + 2 oxidized [2Fe-2S]-[ferredoxin] [RHEA:22060]
  Cofactors: [4Fe-4S] cluster, [2Fe-2S] cluster
  Function: Catalyzes the conversion of dethiobiotin (DTB) to biotin by the insertion of a sulfur atom into dethiobiotin via a radical-based mechanism.
  Evidence for the pathway: by sequence model

Pathway: biotin biosynthesis (cofactor biosynthesis) in Prochlorococcus marinus (strain MIT 9515).
